MNXR200225: dihydroxyfumarate decarboxylase

Reaction: CO2 (MNXM13) + (2R)-tartronate semialdehyde (MNXM1559988) + H(+) (MNXM1) = (2S)-2-hydroxy-3-oxosuccinic acid (MNXM30922)
Mass and charge balanced.
Compounds:
- CO2 (MNXM13; chebi:16526), CO2, charge 0, SMILES O=C=O
- (2R)-tartronate semialdehyde (MNXM1559988; metacycM:CPD-26279), C3H3O4, charge -1, SMILES O=C[C@@H](O)C(=O)[O-]
- H(+) (MNXM1; mnx:PROTON), H, charge 1, SMILES [H+]
- (2S)-2-hydroxy-3-oxosuccinic acid (MNXM30922; chebi:49013), C4H4O6, charge 0, SMILES O=C(O)C(=O)[C@H](O)C(=O)O
EC numbers: 4.1.1.54 (dihydroxyfumarate decarboxylase)

The same reaction in each source database:
- MetaCyc RXN-23713: (3S)-oxaloglycolate + H+ => (2R)-tartronate semialdehyde + CO2
